Enzyme: PR:000012332
Species: Homo sapiens
Database: iPTMnet

Substrates (acetylation sites) (9):
- PTEN (phosphatase and tensin homolog): K125 (PRO); K128 (PRO); PMID 10619020
- CDK2 (cyclin dependent kinase 2): K33 (PRO); PMID 19773423
- AR (androgen receptor): K631 (PRO); K633 (PRO); K634 (PRO); PMID 11971970
- NFE4 (nuclear factor, erythroid 4): K43 (PRO); PMID 15273251
- FLI1 (Fli-1 proto-oncogene, ETS transcription factor): K380 (PRO); PMID 17884818
- CIITA (class II major histocompatibility complex transactivator): K141 (PRO); K144 (PRO); PMID 11046145
- BUB1B (BUB1 mitotic checkpoint serine/threonine kinase B): K250 (PRO); PMID 19407811
- CDK9 (cyclin dependent kinase 9): K44 (PRO); K48 (PRO); PMID 18250157
- CTNNB1 (catenin beta 1): K19 (PRO); K49 (PRO); PMID 18987336
